SynGO synapse annotation of Srpk2
Organism: Rattus norvegicus
Type: Gene Ontology causal activity model
Rationale: Figure 8: Hippocampal neurons at 21DIV were triple stained using anti-SRPK2, anti-Piccolo and anti-Shank2 antibodies. Immunofluorescence images showed occasional overlap between all three proteins, as well as overlap between SRPK2 and Piccolo. Figure 9: biochemical fractions showed SRPK2 was present in P2 and synaptosomes, and present albeit at lower intensity in PSD fractions. Authors conclude that "Altogether these data suggest that SRPK1 and SPRK2 are present in synapses and that SRPK2 might modulate the self-assembly of CAST1/ERC2 within presynaptic terminals". Note that we have not annotated SRPK1 from these data as the confocal imaging only showed SPRK2.. Experimental description: Figure 8: "SRPK2 colocalizes with synaptic proteins in cultured hippocampal neurons. Representative images show neurites in dissociated rat hippocampal cultures" antibody: mouse monoclonal anti-SRPK2 (1:1000, BD Biosciences, San Jose, CA, USA). we selected the rat uniprot accession that was closest to the mouse swissprot/reviewed record based on protein BLAST
Gene products: Srpk2

Annotated activities:
1. activity of Srpk2 [cell-based assay, confocal microscopy, immunodetection assay: PMID 31671734]
   occurs in: presynapse (part of hippocampal formation) [PMID 31671734]